Organism: Homo sapiens
Source: HGNC, mainclass

Members (6):
CEBPA, CEBPB, CEBPD, CEBPE, CEBPG, CEBPZ

Category: CCAAT/enhancer binding proteins